Pathway: L-histidine biosynthesis
Organism: Neisseria meningitidis serogroup B (strain ATCC BAA-335 / MC58)

Class: Amino-acid biosynthesis

Sub-pathway: L-histidine from 5-phospho-alpha-D-ribose 1-diphosphate
Step 1 of 9: ATP phosphoribosyltransferase, gene hisG (NMB1579), UniProt P64347, EC 2.4.2.17
  1-(5-phospho-beta-D-ribosyl)-ATP + diphosphate = 5-phospho-alpha-D-ribose 1-diphosphate + ATP [RHEA:18473]
  Location: Cytoplasm
Step 1 of 9: ATP phosphoribosyltransferase regulatory subunit, gene hisZ (NMB0814), UniProt Q9K013
  Location: Cytoplasm
  Function: Required for the first step of histidine biosynthesis. May allow the feedback regulation of ATP phosphoribosyltransferase activity by histidine (By similarity).
Step 2 of 9: Phosphoribosyl-ATP pyrophosphatase, gene hisE (NMB0603), UniProt Q9K0J4, EC 3.6.1.31
  1-(5-phospho-beta-D-ribosyl)-ATP + H2O = 1-(5-phospho-beta-D-ribosyl)-5'-AMP + diphosphate + H(+) [RHEA:22828]
  Location: Cytoplasm
Step 3 of 9: Phosphoribosyl-AMP cyclohydrolase, gene hisI (NMB0627), UniProt Q9K0H5, EC 3.5.4.19
  1-(5-phospho-beta-D-ribosyl)-5'-AMP + H2O = 1-(5-phospho-beta-D-ribosyl)-5-[(5-phospho-beta-D-ribosylamino)methylideneamino]imidazole-4-carboxamide [RHEA:20049]
  Cofactors: Mg(2+), Zn(2+)
  Location: Cytoplasm
  Function: Catalyzes the hydrolysis of the adenine ring of phosphoribosyl-AMP.
  Evidence for the pathway: by sequence model
Step 4 of 9: 1-(5-phosphoribosyl)-5-[(5-phosphoribosylamino)methylideneamino] imidazole-4-carboxamide isomerase, gene hisA (NMB0629), UniProt Q9K0H3, EC 5.3.1.16
  1-(5-phospho-beta-D-ribosyl)-5-[(5-phospho-beta-D-ribosylamino)methylideneamino]imidazole-4-carboxamide = 5-[(5-phospho-1-deoxy-D-ribulos-1-ylimino)methylamino]-1-(5-phospho-beta-D-ribosyl)imidazole-4-carboxamide [RHEA:15469]
  Location: Cytoplasm
Step 5 of 9: Imidazole glycerol phosphate synthase subunit HisF, gene hisF (NMB0628), UniProt Q9K0H4, EC 4.3.2.10
  5-[(5-phospho-1-deoxy-D-ribulos-1-ylimino)methylamino]-1-(5-phospho-beta-D-ribosyl)imidazole-4-carboxamide + L-glutamine = D-erythro-1-(imidazol-4-yl)glycerol 3-phosphate + 5-amino-1-(5-phospho-beta-D-ribosyl)imidazole-4-carboxamide + L-glutamate + H(+) [RHEA:24793]
  Location: Cytoplasm
  Function: IGPS catalyzes the conversion of PRFAR and glutamine to IGP, AICAR and glutamate. The HisF subunit catalyzes the cyclization activity that produces IGP and AICAR from PRFAR using the ammonia provided by the HisH subunit (By similarity).
Step 5 of 9: Imidazole glycerol phosphate synthase subunit HisH, gene hisH (NMB0630), UniProt Q9K0H2, EC 4.3.2.10, 3.5.1.2
  5-[(5-phospho-1-deoxy-D-ribulos-1-ylimino)methylamino]-1-(5-phospho-beta-D-ribosyl)imidazole-4-carboxamide + L-glutamine = D-erythro-1-(imidazol-4-yl)glycerol 3-phosphate + 5-amino-1-(5-phospho-beta-D-ribosyl)imidazole-4-carboxamide + L-glutamate + H(+) [RHEA:24793]
  L-glutamine + H2O = L-glutamate + NH4(+) [RHEA:15889]
  Location: Cytoplasm
Step 6 of 9: Imidazoleglycerol-phosphate dehydratase, gene hisB (NMB1583), UniProt P64371, EC 4.2.1.19
  D-erythro-1-(imidazol-4-yl)glycerol 3-phosphate = 3-(imidazol-4-yl)-2-oxopropyl phosphate + H2O [RHEA:11040]
  Location: Cytoplasm
  Evidence for the pathway: by sequence model
Step 7 of 9: Histidinol-phosphate aminotransferase, gene hisC (NMB1582), UniProt Q9JYH7, EC 2.6.1.9
  L-histidinol phosphate + 2-oxoglutarate = 3-(imidazol-4-yl)-2-oxopropyl phosphate + L-glutamate [RHEA:23744]
  Cofactors: pyridoxal 5'-phosphate
  Evidence for the pathway: by sequence model
Step 9 of 9: Histidinol dehydrogenase, gene hisD (NMB1581), UniProt Q9JYH8, EC 1.1.1.23
  L-histidinol + 2 NAD(+) + H2O = L-histidine + 2 NADH + 3 H(+) [RHEA:20641]
  Cofactors: Zn(2+)
  Evidence for the pathway: by sequence model
